Pathway figure: Multi-Omics Approach Profiling Metabolic Remodeling in Early Systolic Dysfunction and in Overt Systolic Heart Failure
Paper: Multi-Omics Approach Profiling Metabolic Remodeling in Early Systolic Dysfunction and in Overt Systolic Heart Failure. Antoine H. Chaanine, et al. Int J Mol Sci. 2022 Jan;23(1):235. PMC8745344, F8a
Possible Homo sapiens genes, matched automatically to the figure's text: TGFB1, TGFB2, TGFB3, ARID4B, ITPR1, ITPR3, VDAC1, SLC2A4, SLC27A1, MRPL1, MRPL2, MRPL3, MRPL4, MRPL9, MRPL10, MRPL11, MRPL12, MRPL13, MRPL14, MRPL15, MRPL16, MRPL17, MRPL18, MRPL19, MRPL20, MRPL21, MRPL22, MRPL23, MRPL24, MRPL27, MRPL28, MRPL30, MRPL32, MRPL33, MRPL34, MRPL35, MRPL36, MRPL37, MRPL38, MRPL39, MRPL40, MRPL41, MRPL42, MRPL43, MRPL44, MRPL45, MRPL46, MRPL47, MRPL48, MRPL49, MRPL50, MRPL51, MRPL52, MRPL53, MRPL54, MRPL55, MRPL57, CD9, MDM4, ABCC1, MSH3, FABP3, ACY1, CPT1B, CPT1C, CHKB-CPT1B, CPT2, SIRT3, ATP8A2, ALDH7A1, PDE2A, PDE9A, PDE10A, PDE11A, PDE1A, PDE1B, PDE1C, PDE3A, PDE3B, PDE4A, PDE4B, PDE4C, PDE4D, PDE6A, PDE6B, PDE6C, PDE7A, PDE7B, PDE8A, PDE8B, GAST, GALNS, PAGR1, GAL, GALP, ADCY5, PRKAA1, PRKAA2, FZD4, NMUR1, LPAR3, LGR6, MRGPRX3, MRGPRX4, GPR151, OXER1, GPRC6A, MRGPRX1, VN1R17P, GPR166P, GRM1, GRM2, GRM3, GRM4, GRM5, GRM6, GRM7, GRM8, CASR, GABBR1, GABBR2, GPR156, GPR158, GPR179, GPRC5A, GPRC5B, GPRC5C, GPRC5D, PRKCE, AKAP12, PRKAR1A, PRKAR1B, PRKAR2A, PRKAR2B, PRKACA, PRKACB, PRKACG, PPARGC1A, AKAP13, SLC8B1, SLC25A4, PRPF6, PLCD3, LETM1, CCNG1, CCNG2, CRMP1, UTRN, DENR, DNM1L, DAPK2, AKAP1, SLC8A1, CASQ2, PLN, RYR2, CALR

Caption: Schematic drawing highlighting metabolic pathways, calcium cycling, and implicated signaling pathways in Sham (A), and their directional change in MOD vs. Sham (B), and SHF vs. Sham (C). Green arrows promote pathway or activity. Rectangles show signaling pathways or proteins that were inhibited or down-regulated (green), respectively, and those that were activated or up-regulated (red), respectively. The deeper the color, the higher the intensity of activation/up-regulation or inhibition/down-regulation, as shown by the scale bar at the bottom of the figure. Oxidative phosphorylation (OXPHOS), fatty acid (FA) metabolism, and mitochondrial (mt)-FA β-oxidation were the most enriched/inhibited metabolic pathways in MOD vs. Sham, followed by BCAA catabolism and enzymes of the tricarboxylic acid (TCA) cycle. Glycolysis and pyruvate metabolism were the least enriched/inhibited in MOD vs. Sham. The metabolites taurine and 2′,3′cAMP were downregulated in MOD vs. Sham. Endoplasmic reticulum (ER)–mt interface protein kinase A (PKA) signaling and calcium cycling as well as PGC-1α signaling were attenuated in MOD vs. Sham. Glycogen degradation and protein kinase C isoform delta (PKCδ) signaling were activated in MOD vs. Sham. In SHF, there was further inhibition or activation of the aforementioned metabolic and signaling pathways, except for glycogen degradation, which decreased in SHF vs. MOD. Unique findings in SHF included decreased PKA activity throughout the cellular compartment, decreased AMPK and mt PKC isoform epsilon (PKCε), and mt calcium/calmodulin kinase 2 delta (Camk2δ) signaling. Derangements in calcium cycling and calcium homeostasis were also evident in SHF. Mitochondrial pathophysiological processes, other than OXPHOS, that are indirectly involved in or regulating OXPHOS (mt calcium uptake and efflux, MICOS complex, mt import and carrier proteins, and mt protein deacetylation) were attenuated in SHF vs. Sham. Additionally, mt translation/elongation was attenuated in SHF. Eicosanoids decreased in abundance in SHF vs. Sham, while 2′,3′cAMP down-trended in SHF vs. MOD. Abbreviations: TGFβ: transforming growth factor beta, Glut4: glucose transporter family 4, Slc27a1: long-chain FA transport protein 1, Fabp3: FA binding protein 3, CoA: Coenzyme A, BCAA: branched-chain amino acids, BCKAs: branched-chain ketoacids, Vdac1: voltage-dependent anion channel isoform 1, Mcu: mt calcium uniporter, Cpt1b: carnitine-O-palmitoyltransferase isoform b, Sirt3: Sirtuin 3, Mrpl: mt 39S ribosomal proteins, Slc25: mt solute carrier family proteins, ANT1: ADP/ATP translocase 1, Letm1: proton/calcium exchanger, NCLX: sodium/calcium/lithium exchanger, PP1: protein phosphatase 1, DRP1: dynamin-related protein 1, AKAP: A-kinase anchor protein, PLN: phospholamban, SERCA2a: Sarco/endoplasmic reticulum calcium ATPase, Calr: calreticulin, Casq2: Calsequestrin-2, Ryr2: ryanodine receptor isoform 2, NCX-1: sodium/calcium exchanger, LTCC: L-type calcium channel, VGCC: voltage-gated calcium channels, GPCR: G protein-coupled receptor, Plcd3: 1-phosphatidylinositol 4,5-bisphosphate phosphodiesterase delta-3, Adcy5: adenylate cyclase type 5, Gai: G protein subunit alpha i2, Gas: GNAS complex locus, and PDE: phosphodiesterase. Note: Both 2′, 3′ cAMP and 3′,5′ cAMP were identified and were considered duplicate metabolites (please refer to methods section for details). They are represented as 2′,3′ cAMP here.
